Compound: Decursinol
KEGG compound C09259

Properties:
Formula: C14H14O4
Exact mass: 246.0892
Mol weight: 246.26

Cross-references:
CAS: 23458-02-8
PubChem: 11450
KNApSAcK: C00002466
NIKKAJI: J16.556E
